Complex: MC4R-SLC16A2 complex
Species: Homo sapiens
Database: CORUM
Description: The melanocortin-4 receptor (MC4R) is a key player in the hypothalamic leptin-melanocortin pathway that regulates satiety and hunger. Like MC4R, thyroid hormones (TH) are also essential for energy homeostasis control. TH transport across membranes is facilitated by the monocarboxylate transporter 8 (MCT8), which is also known to form heterodimers with GPCRs. MCT8 modulates MC4R-mediated phospholipase C activation but not cAMP formation via a direct interaction, an effect that does not require a functional MCT8 as it was not altered by a specific MCT8 inhibitor (PMID: 39062808).
Synonyms: MC4R-MCT8 complex
Functions: melanocortin receptor activity; G protein-coupled receptor signaling pathway; monocarboxylic acid transmembrane transporter activity; thyroid hormone transport; energy homeostasis; regulation of phospholipase C-activating G protein-coupled receptor signaling pathway
Cell line: HEK293 cells
Purification: bioluminescence resonance energy transfer
Reference: PMID 39062808

Subunits (2):
- MC4R (melanocortin 4 receptor): Melanocortin receptor 4
- SLC16A2 (solute carrier family 16 member 2): Monocarboxylate transporter 8
